DEFB128 (Homo sapiens): relations recorded in Comparative Toxicogenomics Database

DEFB128 is affected by benzo[a]pyrene [PMID 27901495].